# beta-D-Galactosyl-(1->3)-N-acetyl-beta-D-galactosaminyl-R
KEGG compound C16177

Properties:
Formula: C14H24NO11R

Reactions:
CMP-N-acetylneuraminate + beta-D-Galactosyl-(1->3)-N-acetyl-beta-D-galactosaminyl-R <=> CMP + N-Acetyl-alpha-neuraminyl-(2->3)-beta-D-galactosyl-(1->3)-N-acetyl-beta-D-galactosaminyl-R (R11715, EC 2.4.3.2)

Comment:
Generic compound in reaction hierarchy

Cross-references:
PubChem: 497619655
